Polyunsaturated fatty acid biosynthesis in Tachysurus fulvidraco (Yellow catfish) (Pimelodus fulvidraco)

Class: Lipid metabolism

Member: Very long chain fatty acid elongase 5, gene ELOVL5, UniProt A0A0C5PHQ7, EC 2.3.1.199
  a very-long-chain acyl-CoA + malonyl-CoA + H(+) => a very-long-chain 3-oxoacyl-CoA + CO2 + CoA [RHEA:32727]
  (6Z,9Z,12Z)-octadecatrienoyl-CoA + malonyl-CoA + H(+) => 3-oxo-(8Z,11Z,14Z)-eicosatrienoyl-CoA + CO2 + CoA [RHEA:35379]
  (9Z,12Z,15Z)-octadecatrienoyl-CoA + malonyl-CoA + H(+) => (11Z,14Z,17Z)-3-oxoeicosatrienoyl-CoA + CO2 + CoA [RHEA:36523]
  (9Z)-hexadecenoyl-CoA + malonyl-CoA + H(+) => 3-oxo-(11Z)-octadecenoyl-CoA + CO2 + CoA [RHEA:39675]
  (9Z)-octadecenoyl-CoA + malonyl-CoA + H(+) => 3-oxo-(11Z)-eicosenoyl-CoA + CO2 + CoA [RHEA:36511]
  (11Z)-octadecenoyl-CoA + malonyl-CoA + H(+) => 3-oxo-(13Z)-eicosenoyl-CoA + CO2 + CoA [RHEA:39679]
  (9Z,12Z)-octadecadienoyl-CoA + malonyl-CoA + H(+) => (11Z,14Z)-3-oxoicosa-11,14-dienoyl-CoA + CO2 + CoA [RHEA:36503]
  (6Z,9Z,12Z,15Z)-octadecatetraenoyl-CoA + malonyl-CoA + H(+) => 3-oxo-(8Z,11Z,14Z,17Z)-eicosatetraenoyl-CoA + CO2 + CoA [RHEA:35391]
  (5Z,8Z,11Z,14Z)-eicosatetraenoyl-CoA + malonyl-CoA + H(+) => (7Z,10Z,13Z,16Z)-3-oxodocosatetraenoyl-CoA + CO2 + CoA [RHEA:36475]
  (5Z,8Z,11Z,14Z,17Z)-eicosapentaenoyl-CoA + malonyl-CoA + H(+) => 3-oxo-(7Z,10Z,13Z,16Z,19Z)-docosapentaenoyl-CoA + CO2 + CoA [RHEA:36483]
  Location: Endoplasmic reticulum membrane; Multi-pass membrane protein. Cell projection, dendrite
  Evidence for the pathway: by sequence model
Member: Fatty acid desaturase 2, gene FADS2, UniProt A0A0C5PRW9, EC 1.14.19.3
  (9Z,12Z)-octadecadienoyl-CoA + 2 Fe(II)-[cytochrome b5] + O2 + 2 H(+) = (6Z,9Z,12Z)-octadecatrienoyl-CoA + 2 Fe(III)-[cytochrome b5] + 2 H2O [RHEA:47140]
  (9Z,12Z,15Z)-octadecatrienoyl-CoA + 2 Fe(II)-[cytochrome b5] + O2 + 2 H(+) = (6Z,9Z,12Z,15Z)-octadecatetraenoyl-CoA + 2 Fe(III)-[cytochrome b5] + 2 H2O [RHEA:47144]
  Location: Endoplasmic reticulum membrane; Multi-pass membrane protein
  Evidence for the pathway: by similarity
